EMX2 (empty spiracles homeobox 2)
Homo sapiens, CollecTRI2

Regulator class: DNA-binding transcription factor
Content: signed links from curated resources and from text mining of abstracts (ExTRI2); counts in brackets are statements of an increase or a decrease

Activated targets (13):
- ALX1 (ALX homeobox 1): ExTRI2; PMID 20627960
- CDH1 (cadherin 1): ExTRI2; PMID 31432154
- FGFR1 (fibroblast growth factor receptor 1): ExTRI2; PMID 20152827
- LHX1 (LIM homeobox 1): ExTRI2; PMID 18358465
- NFIA (nuclear factor I A): ExTRI2; PMID 35818636
- NR2F1 (nuclear receptor subfamily 2 group F member 1): ExTRI2; PMID 35818636
- NRP1 (neuropilin 1): ExTRI2; PMID 19357391
- PAX2 (paired box 2): ExTRI2; PMID 18358465
- PROX1 (prospero homeobox 1): ExTRI2; PMID 20152827
- RET (ret proto-oncogene): ExTRI2; PMID 18358465
- SOX9 (SRY-box transcription factor 9): ExTRI2; PMID 35818636
- TP63 (tumor protein p63): ExTRI2; PMID 27798044
- WNT11 (Wnt family member 11): ExTRI2; PMID 18358465

Repressed targets (22):
- CCND1 (cyclin D1): ExTRI2; PMID 27712600
- CTNNB1 (catenin beta 1): ExTRI2; PMID 27712600
- DCT (dopachrome tautomerase): ExTRI2; PMID 16197942
- EGFR (epidermal growth factor receptor): ExTRI2, GEREDB (0 up, 5 down); PMID 20962046, 25327963, 27312100
- FGF8 (fibroblast growth factor 8): ExTRI2 (0 up, 3 down); PMID 12872126, 15294144, 15509764
- FGF9 (fibroblast growth factor 9): ExTRI2; PMID 25327963, 27312100, 27002001
- GSX2 (GS homeobox 2): ExTRI2; PMID 30143575
- KLF4 (KLF transcription factor 4): ExTRI2; PMID 34016958
- MAP3K10 (mitogen-activated protein kinase kinase kinase 10): ExTRI2; PMID 37144879
- MITF (melanocyte inducing transcription factor): ExTRI2; PMID 16197942
- MYC (MYC proto-oncogene, bHLH transcription factor): ExTRI2 (0 up, 2 down); PMID 27712600, 34016958
- NANOG (Nanog homeobox): ExTRI2; PMID 34016958
- NES (nestin): ExTRI2; PMID 34016958
- PAX6 (paired box 6): ExTRI2; PMID 15294144
- PCNA (proliferating cell nuclear antigen): ExTRI2, GEREDB (0 up, 2 down); PMID 15994197
- POU5F1 (POU class 5 homeobox 1): ExTRI2; PMID 34016958
- PROM1 (prominin 1): ExTRI2; PMID 34016958
- RELN (reelin): ExTRI2; PMID 15858069
- SOX2 (SRY-box transcription factor 2): ExTRI2, NTNU Curated (0 up, 8 down); PMID 22495934, 34016958
- STK32A (serine/threonine kinase 32A): ExTRI2 (0 up, 2 down); PMID 37144879
- TYRP1 (tyrosinase related protein 1): ExTRI2; PMID 16197942
- WNT1 (Wnt family member 1): ExTRI2, NTNU Curated (0 up, 3 down); PMID 12668639

Targets with no sign in the literature, given a positive sign by the database's default rules (10):
- PDZRN3 (PDZ domain containing ring finger 3): ExTRI2; PMID 35126951
- TBX15 (T-box transcription factor 15): ExTRI2; PMID 21455939
- PRRX1 (paired related homeobox 1): ExTRI2; PMID 21455939
- ETV4 (ETS variant transcription factor 4): ExTRI2; PMID 18459137
- GPR156 (G protein-coupled receptor 156): ExTRI2; PMID 37144879
- OTX2 (orthodenticle homeobox 2): ExTRI2; PMID 11493561
- ETV1 (ETS variant transcription factor 1): ExTRI2; PMID 18459137
- TENM1 (teneurin transmembrane protein 1): ExTRI2; PMID 21651764, 26896429
- SNCA (synuclein alpha): ExTRI2; PMID 27096366
- PAX1 (paired box 1): ExTRI2; PMID 21455939
